Curated chemical-gene interactions, Comparative Toxicogenomics Database
Organism: Mus musculus

The compound affects the activity of protein:
- Slc6a4 (PMID 18506000)

Compound: Dexfenfluramine (MeSH D020372)
